# CAZyme families acting on beta-glucan;beta-mannan;xyloglucan

Family to substrate map curated by dbCAN from CAZy.

CBM80: Modules of approx. 90 residues found so far only in ruminococcal enzymes of families GH5 or GH26. Broad specificity for beta-glycans (xyloglucan, glucomannan, galactomannan, barley beta-glucan).; acts on beta-glycans (xyloglucan, glucomannan, galactomannan, barley beta-glucan)